TNFRSF11B
Organism: Homo sapiens

Complexes listed under this subunit:
Osteoprotegerin complex: TNFRSF11B x2 [ComplexPortal; PMID 30254073, 22664871, 23039992, 30621730, 27697839, 14755292, 9603945, 10952716, 9168977]